Pathway figure: HDL biogenesis
Paper: HDL, Atherosclerosis, and Emerging Therapies. Anouar Hafiane, et al. Cholesterol. 2013;2013:891403. PMC3678415, F2
Automatic matches of the figure's words to Homo sapiens gene names (unchecked): LCAT, ABCA1, ABCG1
Automatic matches of the figure's words to Mus musculus gene names (unchecked): Lcat, Abca1, Abcg1

Caption: HDL biogenesis. Mitochondrial cholesterol transport is rate limiting in the (sterol 27-hydroxylase-) dependent generation of oxysterol ligands for LXR (liver X receptor) transcription factors that regulate the expression of genes encoding proteins in the cholesterol efflux pathway, such as ABC transporters (ATP-binding cassette transporters) ABCA1, and ABCG1. These transporters transfer cholesterol and/or phospholipids across the plasma membrane to (apo) lipoprotein acceptors, generating nascent HDLs (high-density lipoproteins), which can safely transport excess cholesterol through the bloodstream to the liver for excretion in bile. Ligand activation of nuclear LXRs (liver X receptors) (LXRα/β) is pivotal in cellular response to elevated sterol content, triggering cholesterol efflux mechanisms: both synthetic and oxysterol LXR agonists potently upregulate ABCA1 and ABCG1 gene expression. Consequently, elimination of excess cholesterol can be achieved, in vivo and in vitro, by cellular cholesterol efflux, orchestrated by ABCA1, ABCG1, ABCG4, and passive diffusion along a concentration gradient, and also “acceptor” (apo) lipoproteins, such as apoA-I, and HDLs (high-density lipoproteins). Notably, LXRs form heterodimers with RXRs (retinoic acid receptors) and bound to the nuclear receptor.
